# bre-3, Protein BRE-3 (Caenorhabditis elegans)

Lipid-related gene in the LIPID MAPS Proteome Database (LMP008189). Gene ID 176332. UniProt Q03562.

Synonyms: CELE_B0464.4
Alternate names: Protein BRE-3
EC Number: 2.4.1.-
Disruption Phenotype: Worms exhibit resistance to the Cry5B toxin produced by Bacillus thuringiensis. This is thought to be due to mutants having reduced population of glycolipids which are targeted by the Cry5B protein. Mutants also have reduced brood sizes at only 17% of wild-type N2. {ECO:0000269 PubMed:10924467, ECO:0000269 PubMed:12944392}.
Function: Glycosyltransferase with a proposed role in glycosphingolipid biosynthesis. Involved in susceptibility to pore-forming crystal toxins in conjunction with bre-1, bre-2, bre- 4 and bre-5. Has a role in determining brood size. {ECO:0000269 PubMed:10924467, ECO:0000269 PubMed:12944392}.
Pathway: Protein modification; protein glycosylation.
Similarity: Belongs to the glycosyltransferase 2 family. {ECO:0000305}.
Subcellular Location: Cytoplasm {ECO:0000269 PubMed:12944392}. Note=In punctate structures throughout the cell.
Tissue Specificity: Endothelial cells. {ECO:0000269 PubMed:12944392}.
KEGG pathways: Dorso-ventral axis formation
GO function: beta-1,4-mannosyltransferase activity (IDA)
GO process: formation of infection structure on or near host (IMP); glycosphingolipid biosynthetic process (ISS); mannosylation (IDA); protein glycosylation (IEA)
GO component: cytoplasm (IDA)
Domains: Beta-1,4-mannosyltransferase Bre-3/Egh; Nucleotide-diphospho-sugar transferases